guaijaverin
Rattus norvegicus, Comparative Toxicogenomics Database, MeSH C519462

Effects on cell and tissue processes:
- guaijaverin inhibits the reaction [Streptozocin results in increased membrane lipid catabolic process], in Liver (PMID 30371987)
- [guaijaverin affects regulation of cholesterol metabolic process] which results in decreased abundance of Cholesterol, in Plasma (PMID 30371987)
